forkhead box protein O4
KEGG ortholog K12358
Symbol: FOXO4

Pathways
Ras signaling pathway (map04014)
FoxO signaling pathway (map04068)
Shigellosis (map05131)

Functional classification
KEGG Orthology (KO) > Brite Hierarchies > Protein families: genetic information processing > Transcription factors
Transcription factors > Eukaryotic type > Helix-turn-helix > Fork head/winged helix other regulators

Genes in model organisms
Homo sapiens (human): FOXO4
Mus musculus (house mouse): Foxo4
Rattus norvegicus (rat): Foxo4
Danio rerio (zebrafish): foxo4

References
Borkhardt A et al. Cloning and characterization of AFX, the gene that fuses to MLL in acute leukemias with a t(X;11)(q13;q23). Oncogene 14:195-202 (1997) PMID:9010221
Burgering BM and Kops GJ. Cell cycle and death control: long live Forkheads. Trends Biochem Sci 27:352-60 (2002) doi:10.1016/S0968-0004(02)02113-8
